Med29 (MGI:MGI:1914474)
Organism: Mus musculus
Type: Gene Ontology causal activity model

Other statements:
- Med29 (part of mediator complex) [PMID 14638676]